Emerging therapeutic role of Prunella vulgaris in thyroid disease
Emerging therapeutic role of Prunella vulgaris in thyroid disease. Wen Zhang, et al. Chin Herb Med. 2022 Jul;14(3):403-413. PMC9476742, F4

Regulation of apoptosis under activation of TNF-α. The signaling pathway triggered by TNF-α can be either pro-apoptotic or anti-apoptotic. The caspase family plays a vital role during the process of apoptosis. Activation of caspase proteins and subsequent proteins could induce a cascade amplification of apoptosis. The apoptotic pathway can be triggered by the activation of Caspase-8, which then activates Caspases 3, 6, and 7, leading to apoptosis. The anti-apoptotic pathway is triggered through recognition of TNF-α and its receptor. Activation of TRAF2, TRADD or CYLD can cause subsequent activation of nuclear factor kappa-B (NF-κB), which is responsible for the activation of the transcription of anti-apoptotic proteins, such as BCL-2, Fas, and Bim under the extracellular stimuli of cytokines.

Automatic matches of the figure's words to Homo sapiens gene names (unchecked): CDC37, TRAF2, TRADD, CYLD, CASP3
